Complex: Prohibitin complex
Organism: Caenorhabditis elegans
Complex Portal accession: CPX-4114
Also called: Mitochondrial Prohibitin complex; phb-1-phb-2 complex

Chaperone which is essential for mitochondrial biogenesis and degradation, and for the mitochondrial stress response. Functions to protect the cell from imbalances in the production of mitochondrial proteins by stabilizing newly synthesised mitochondrial-encoded proteins . Also acts as a scaffold that recruits membrane proteins to a specific lipid environment. Plays a role in longevity.

Properties: Assembled into a ring-like macromolecular structure at the inner mitochondrial membrane.

Gene Ontology: mitochondrial inner membrane (GO:0005743); mitochondrial prohibitin complex (GO:0035632); mitochondrion organization (GO:0007005); protein stabilization (GO:0050821)

Components:
1. phb-2 (Mitochondrial prohibitin complex protein 2, UniProt P50093)
2. phb-1 (Mitochondrial prohibitin complex protein 1, UniProt Q9BKU4)

Evidence: biological system reconstruction evidence based on inference from background scientific knowledge used in manual assertion (ECO:0005547)
References: PMID 26092086